Possible Homo sapiens genes, matched automatically to the figure's text: SNAI1, TWIST1, ATG14, PIK3C3

Caption: Hypothetical model of miR-338-5p involved in metastatic progression of human colorectal cancer. MiR-338-5p is located at an intronic region within AATK gene. MiR-338-5p cleaves PIK3C3 mRNA and inhibits the membrane nucleation of autophagosome by phosphorylation of phosphatidylinositol (PI). Inhibited autophagy then suppresses the degradation of Snail and Twist and promotes the tumour metastasis through EMT pathway. But, autophagy could not reverse this pathway completely, indicating that miR-338-5p may promote metastasis of CRC by inhibiting other target genes.
Paper: MiR-338-5p promotes metastasis of colorectal cancer by inhibition of phosphatidylinositol 3-kinase, catalytic subunit type 3-mediated autophagy pathway. Chien-An Chu, et al. EBioMedicine. 2019 May;43:270-281. PMC6557806, SF5
Pathway figure: Hypothetical model of miR-338-5p involved in metastatic progression of human colorectal cancer
